AMP biosynthesis via de novo pathway in Methylobacterium radiotolerans (strain ATCC 27329 / DSM 1819 / JCM 2831 / NBRC 15690 / NCIMB 10815 / 0-1)

Class: Purine metabolism

Sub-pathway: AMP from IMP
Step 1 of 2: Adenylosuccinate synthetase, gene purA (Mrad2831_5638), UniProt B1M1K0, EC 6.3.4.4
  IMP + L-aspartate + GTP = N(6)-(1,2-dicarboxyethyl)-AMP + GDP + phosphate + 2 H(+) [RHEA:15753]
  Cofactors: Mg(2+)
  Location: Cytoplasm
  Evidence for the pathway: by sequence model
